Possible Homo sapiens genes, matched automatically to the figure's text: MTOR, CTNNB1, SMO, EGFR, APC, GLI1, JUN, FOS, MYC, GSK3B

Caption: Natural compounds as anticancer agents in TNBCs: Mode(s) of Action. Aberrant signaling pathways (Wnt/β-catenin, Notch, NF-κB, PI3K/AkT/mTOR, MAPK, and Hedgehog) and pathway components that are targeted by natural compounds (highlighted in red). Phytochemicals have a broad range of action and a single anticancer phytochemical can target multiple pathways that determine cell fate. These compounds can suppress proliferation, growth, and migration; cause cell cycle arrest; induce apoptosis; inhibit angiogenesis; suppress EMT; and inhibit metastasis by targeting and modulating different pathway components and thereby regulating gene transcription and translation. This figure represents membrane, cytoplasmic; and nuclear targets of the selected natural compounds which show potential anticancer properties in TNBCs (see text for detailed mode(s) of action for the natural compounds mentioned).
Paper: The “Yin and Yang” of Natural Compounds in Anticancer Therapy of Triple-Negative Breast Cancers. Elizabeth Varghese, et al. Cancers (Basel). 2018 Oct;10(10):346. PMC6209965, F3
Pathway figure: Natural compounds as anticancer agents in TNBCs: Mode(s) of Action
